Pathway figure: NO/sGC/cGMP/PKG Signaling Pathway in Regulation of Platelet Function
Paper: The Role of NO/sGC/cGMP/PKG Signaling Pathway in Regulation of Platelet Function. Stepan Gambaryan. Cells. 2022 Nov;11(22):3704. PMC9688146, F1

Caption: Sources of NO in blood vessels. The main source of NO in blood vessels is endothelial cells that express eNOS, which is activated by different stimuli including shear stress, bradykinin (BK), VEGF, insulin and other stimuli that could increase intracellular calcium concentration. White blood cells (WBC) produced NO by the activity of eNOS and iNOS also involved in platelet inhibition. The questions whether erythrocytes (RBC) also express functionally active eNOS and whether they could produce NO which reaches platelets are still not clear.
